Regulon: SdhR2 regulon
Organism: Geobacter sp. FRC-32
Source: RegPrecise 3
Regulator type: Transcription factor
Size: 27 genes in 9 operons
Method: comparative genomics reconstruction; positions are relative to the first gene's start codon
Biological process: Tricarboxylic acid cycle
Regulator family: GntR/Others
Regulator locus tag: Geob_0562
Regulog: SdhR2 - Desulfuromonadales

Regulated operons:
- acnB. Site: TTGTATACAGTATGCCA at -105 (score 5.9). Genes: acnB (Geob_2657): Aconitate hydratase 2 (EC 4.2.1.3) / 2-methylisocitrate dehydratase (EC 4.2.1.99).
- gltA. Site: TTGTATACAGTATATTT at -214 (score 5.1). Genes: gltA (Geob_3549): Citrate synthase (si) (EC 2.3.3.1).
- sdhC-sdhA-frdB. Site: TAGTATACAGTATACAT at -266 (score 5.7). Genes: sdhC (Geob_1882): Succinate dehydrogenase cytochrome b558 subunit; sdhA (Geob_1883): Succinate dehydrogenase flavoprotein subunit (EC 1.3.99.1); frdB (Geob_1884): Succinate dehydrogenase iron-sulfur protein (EC 1.3.99.1).
- sfrB-sfrA. Site: TTGCATACTGTATACAA at -101 (score 6.5). Genes: sfrB (Geob_1607): Fe(III) reductase, beta subunit; sfrA (Geob_1608): Fe(III) reductase, alpha subunit.
- nuoA-1-nuoB-nuoC-nouD-nuoE-1-nouF-Gura_4238-nuoH-1-Geob_0470-nuoJ-nuoK-nuoL-1-nuoM-1-nuoN-2. Site: CTGTATACAGTATACTA at -114 (score 5.9). Genes: nuoA-1 (Geob_0462): NADH ubiquinone oxidoreductase chain A (EC 1.6.5.3); nuoB (Geob_0463): NADH-ubiquinone oxidoreductase chain B (EC 1.6.5.3); nuoC (Geob_0464): NADH-ubiquinone oxidoreductase chain C (EC 1.6.5.3); nouD (Geob_0465): NADH-ubiquinone oxidoreductase chain D (EC 1.6.5.3); nuoE-1 (Geob_0466): NADH-ubiquinone oxidoreductase chain E (EC 1.6.5.3); nouF (Geob_0467): NADH-ubiquinone oxidoreductase chain F (EC 1.6.5.3); Gura_4238 (Geob_0468): NADH-ubiquinone oxidoreductase chain G (EC 1.6.5.3); nuoH-1 (Geob_0469): NADH-ubiquinone oxidoreductase chain H (EC 1.6.5.3); Geob_0470: NADH-quinone oxidoreductase, chain I; nuoJ (Geob_0471): NADH-ubiquinone oxidoreductase chain J (EC 1.6.5.3); nuoK (Geob_0472): NADH-ubiquinone oxidoreductase chain K (EC 1.6.5.3); nuoL-1 (Geob_0473): NADH-ubiquinone oxidoreductase chain L (EC 1.6.5.3); nuoM-1 (Geob_0474): NADH-ubiquinone oxidoreductase chain M (EC 1.6.5.3); nuoN-2 (Geob_0475): NADH-ubiquinone oxidoreductase chain N (EC 1.6.5.3).
- icd-mdh. Site: TTGTATACTGTATACAA at -181 (score 6.8). Genes: icd (Geob_2663): Isocitrate dehydrogenase [NADP] (EC 1.1.1.42); Monomeric isocitrate dehydrogenase [NADP] (EC 1.1.1.42); mdh (Geob_2664): Malate dehydrogenase (EC 1.1.1.37).
- sdhR2. Site: TTGTATACTGTATACAA at -41 (score 6.8). Genes: sdhR2 (Geob_0562): Transcriptional regulator of central carbohydrate metabolism, GntR family.
- hemL. Site: TAGTATACTGTATACAG at -196 (score 5.9). Genes: hemL (Geob_0461): Glutamate-1-semialdehyde aminotransferase (EC 5.4.3.8).
- Gura_4160-Gura_4159. Site: TTGTATACAGTATACAA at -137 (score 6.8). Genes: Gura_4160 (Geob_0563): K+ transport systems, NAD-binding component; Gura_4159 (Geob_0564): Sugar phosphate isomerases/epimerases.
